MNXR145053: Glutamine synthetase (uaaGgla)

Reaction: ATP (MNXM3) + Undecaprenyl-diphospho-N-acetylmuramoyl-(N-acetylglucosamine)-L-alanyl-gamma-D-glutamyl-L-lysyl-D-alanyl-D-alanine (MNXM728116) + NH4(+) (MNXM729302) = ADP (MNXM40333) + Undecaprenyl-diphospho-N-acetylmuramoyl-(N-acetylglucosamine)-L-alanyl-D-isoglutaminyl-L-lysyl-D-alanyl-D-alanine (MNXM733859) + phosphate (MNXM9)
Not balanced or not checked.
EC numbers: 6.3.1.2 (glutamine synthetase); 6.3.5.-

The same reaction in each source database:
- BiGG GLNSP2 (Glutamine synthetase (uaaGgla)): ADP C10H12N5O10P2 + H+ + Phosphate + Undecaprenyl-diphospho-N-acetylmuramoyl-(N-acetylglucosamine)-L-alanyl-D-isoglutaminyl-L-lysyl-D-alanyl-D-alanine = ATP C10H12N5O13P3 + Ammonium + Undecaprenyl-diphospho-N-acetylmuramoyl-(N-acetylglucosamine)-L-alanyl-gamma-D-glutamyl-L-lysyl-D-alanyl-D-alanine
